MNXR168355: 3',5'-nucleoside bisphosphate phosphatase

Reaction: a ribonucleoside 3',5'-bisphosphate (MNXM728969) + H2O (WATER) = a ribonucleoside 5'-phosphate (MNXM737908) + phosphate (MNXM9)
Not balanced or not checked.
EC numbers: 3.1.3.97 (3',5'-nucleoside bisphosphate phosphatase)

The same reaction in each source database:
- Rhea 43532: a ribonucleoside 3',5'-bisphosphate + H2O = a ribonucleoside 5'-phosphate + phosphate
